# GLYCTK
Type: protein
Organism: Homo sapiens
Identifier: Q8IVS8
Protein name: Glycerate kinase

Curated causal relations that act on it:
- MAPK3 (Mitogen-activated protein kinase 3) stabilizes GLYCTK by phosphorylation at Ser220 (NTIRKALsQLKGGGL).
  Evidence (PMID 40467571; Homo sapiens, U-87MG cell): Mechanistically, glucose deprivation-activated ERK1 phosphorylates GLYCTK2 at serine 220 directly, which prevents STUB1 (ubiquitin E3 ligase) binding, thereby abrogating the ubiquitination and degradation of GLYCTK2. ERK1 phosphorylates GLYCTK2 at S220 to promotes its stability
- STUB1 (E3 ubiquitin-protein ligase CHIP) destabilizes GLYCTK by ubiquitination.
  Evidence (PMID 40467571; Homo sapiens, U-87MG cell): Mechanistically, glucose deprivation-activated ERK1 phosphorylates GLYCTK2 at serine 220 directly, which prevents STUB1 (ubiquitin E3 ligase) binding, thereby abrogating the ubiquitination and degradation of GLYCTK2. ERK1 phosphorylates GLYCTK2 at S220 to promotes its stability